# CAZyme families acting on xyloglucan

Family to substrate map curated by dbCAN from CAZy.

CBM65: CBM65A and CBM65B, derived from Eubacterium cellulosolvens endoglucanase EcCel5A, bind to a range of beta-glucans but, uniquely, display significant preference for xyloglucan
CBM75: Modules of 290 residues appended to GH43_16 enzymes. So far found exclusively in Ruminococci. The xyloglucan-binding function was demonstrated for the R. flavefaciens protein.
CE20: Sialate O-acetylesterase (EC 3.1.1.53)
CE20: Acetylesterase (EC 3.1.1.6)
CE3: Acetylesterase (EC 3.1.1.6)
GH12: xyloglucan hydrolase (EC 3.2.1.151)
GH16: xyloglucan:xyloglucosyltransferase (EC 2.4.1.207); acts on xyloglucan (plant)
GH16: xyloglucanase (EC 3.2.1.151)
GH3: isoprimeverose-producing oligoxyloglucan hydrolase (EC 3.2.1.120); acts on xyloglucan (plant)
GH31: alpha-xylosidase (EC 3.2.1.177); acts on xyloglucan (plant)
GH44: xyloglucanase (EC 3.2.1.151)
GH45: xyloglucan-specific endo-beta-1,4-glucanase / endo-xyloglucanase (EC 3.2.1.151)
GH5: xyloglucan-specific endo-beta-1,4-glucanase (EC 3.2.1.151)
GH74: oligoxyloglucan reducing end-specific cellobiohydrolase (EC 3.2.1.150); acts on oligoxyloglucan
GH74: xyloglucanase (EC 3.2.1.151)
GH26: xyloglucan endo-b-1,4-glucosidase (EC 3.2.1.151)
GH3: xyloglucan exo-b-1,4-glucosidase (EC 3.2.1.-)
GH45: xyloglucan endo-b-1,4-glucosidase (EC 3.2.1.151)
GH5: reducing end xyloglucan exo-b-1,4-glucobiosidase (EC 3.2.1.150)